Pantothenate and CoA biosynthesis in Cereibacter sphaeroides
Subsystem of Imam2013 - Metabolic network in Rhodobacter sphaeroides (iRsp1140) (BioModels MODEL1304240000), a genome-scale metabolic model of Cereibacter sphaeroides. It holds 12 reactions and 9 genes.

- 3-Methyl-2-oxobutanoicacid + Formaldehyde -> 2-Dehydropantoate in the cytosol. 3-methyl-2-oxobutanoate hydroxymethyltransferase, encoded by RSP_1756.
- (R)-Pantoate + NADP <-> 2-Dehydropantoate + NADPH + H in the cytosol. 2-dehydropantoate 2-reductase, encoded by RSP_1558.
- ATP + (R)-Pantoate + beta-Alanine <-> AMP + Diphosphate + Pantothenate + H in the cytosol. pantoate--beta-alanine ligase, encoded by RSP_1757.
- ATP + Pantothenate <-> ADP + D-4'-Phosphopantothenate + H in the cytosol. pantothenate kinase, encoded by RSP_2533.
- ATP + D-4'-Phosphopantothenate + L-Cysteine <-> AMP + Diphosphate + (R)-4'-Phosphopantothenoyl-L-cysteine + H in the cytosol. bifunctional phosphopantothenoylcysteine decarboxylase/phosphopantothenate synthase, encoded by RSP_0599.
- (R)-4'-Phosphopantothenoyl-L-cysteine + H -> Pantetheine4'-phosphate + CO2 in the cytosol. bifunctional phosphopantothenoylcysteine decarboxylase/phosphopantothenate synthase, encoded by RSP_0599.
- ATP + Pantetheine <-> ADP + Pantetheine4'-phosphate + H in the cytosol. pantothenate kinase, encoded by RSP_2533.
- ATP + Pantetheine4'-phosphate + H <-> Diphosphate + Dephospho-CoA in the cytosol. phosphopantetheine adenylyltransferase, encoded by RSP_2960.
- ATP + Dephospho-CoA -> ADP + CoA + H in the cytosol. dephospho-CoA kinase, encoded by RSP_1235.
- ATP + N-((R)-Pantothenoyl)-L-cysteine -> ADP + (R)-4'-Phosphopantothenoyl-L-cysteine + 2 H in the cytosol. pantothenate kinase, encoded by RSP_2533.
- CoA + Apo-[acyl-carrier-protein] <-> Adenosine3',5'-bisphosphate + Acyl-carrierprotein + H in the cytosol. 4-phosphopantetheinyl transferase, encoded by RSP_1673.
- N-((R)-Pantothenoyl)-L-cysteine -> Pantetheine + CO2 in the cytosol. RXN0534, encoded by ?.

Genes: RSP_1756, RSP_1558, RSP_1757, RSP_2533, RSP_0599, RSP_2960, RSP_1235, RSP_1673, ?